Enzyme class EC 2.6.99.-: Transferases > Transferring nitrogenous groups > Transferring other nitrogenous groups

Members:

- EC 2.6.99.1: dATP(dGTP)--DNA purinetransferase. (1) dATP + depurinated DNA = deoxyribose triphosphate + DNA. (2) dGTP + depurinated DNA = deoxyribose triphosphate + DNA
- EC 2.6.99.2: pyridoxine 5'-phosphate synthase. 3-amino-2-oxopropyl phosphate + 1-deoxy-D-xylulose 5-phosphate = pyridoxine 5'-phosphate + phosphate + 2 H2O + H(+)
- EC 2.6.99.3: O-ureido-L-serine synthase. hydroxyurea + O-acetyl-L-serine = O-ureido-L-serine + acetate + H(+)
- EC 2.6.99.4: Transferred entry: 2.3.1.234 (N(6)-L-threonylcarbamoyladenine synthase)
